Organism: Pseudomonas aeruginosa PAO1
Location: Cytoplasmic Membrane
General function: response to antibiotic, transmembrane transport, response to drug
Specific function: drug transmembrane transporter activity

Protein: Resistance-Nodulation-Cell Division (RND) multidrug efflux membrane fusion protein MexC precursor RND multidrug efflux membrane fusion protein MexC precursor (mexC, PA4599)